ferredoxin--nitrite reductase
Rhea reaction RHEA:18041

Enzyme classification: EC 1.7.7.1, ferredoxin--nitrite reductase
Equation: 6 oxidized [2Fe-2S]-[ferredoxin] + NH4(+) + 2 H2O = nitrite + 6 reduced [2Fe-2S]-[ferredoxin] + 8 H(+)
Left side:
- 6 x oxidized [2Fe-2S]-[ferredoxin]: GENERIC:10000; reactive part [2Fe-2S](2+) (CHEBI:33737)
- NH4(+) [ammonium]: CHEBI:28938; formula H4N, charge 1; SMILES [NH4+]
- 2 x H2O [water]: CHEBI:15377; formula H2O, charge 0; SMILES O
Right side:
- nitrite: CHEBI:16301; formula NO2, charge -1; SMILES O=N[O-]
- 6 x reduced [2Fe-2S]-[ferredoxin]: GENERIC:10001; reactive part [2Fe-2S](1+) (CHEBI:33738)
- 8 x H(+) [hydron]: CHEBI:15378; formula H, charge 1; SMILES [H+]
Reaction SMILES (left to right): S1[Fe+]S[Fe+]1.S1[Fe+]S[Fe+]1.S1[Fe+]S[Fe+]1.S1[Fe+]S[Fe+]1.S1[Fe+]S[Fe+]1.S1[Fe+]S[Fe+]1.[H][N+]([H])([H])[H].[H]O[H].[H]O[H]>>O=N[O-].S1[Fe]S[Fe+]1.S1[Fe]S[Fe+]1.S1[Fe]S[Fe+]1.S1[Fe]S[Fe+]1.S1[Fe]S[Fe+]1.S1[Fe]S[Fe+]1.[H+].[H+].[H+].[H+].[H+].[H+].[H+].[H+]
Status: approved, chemically balanced.
Gene Ontology function: GO:0048307 ferredoxin-nitrite reductase activity
Cross-references: MetaCyc FERREDOXIN--NITRITE-REDUCTASE-RXN; KEGG R00790
Comment: Ferredoxin-nitrite reductase Vega, J.M.; Cardenas, J.; Losada, M.; Methods Enzymol. 69, 255-270 (1980)

Enzymes curated in Swiss-Prot (9 proteins, 9 organisms):
- Haloferax mediterranei (strain ATCC 33500 / DSM 1411 / JCM 8866 / NBRC 14739 / NCIMB 2177 / R-4) (Halobacterium mediterranei): nasD, Assimilatory ferredoxin-dependent nitrite reductase (I3R637; experimental; PMID:11267765)
- Arabidopsis thaliana (Mouse-ear cress): NIR1, Ferredoxin--nitrite reductase, chloroplastic (Q39161)
- Betula pendula (European white birch) (Betula verrucosa): NIR1, Ferredoxin--nitrite reductase, chloroplastic (P38500)
- Leptolyngbya laminosa (Phormidium laminosum): nirA, Ferredoxin--nitrite reductase (Q51879)
- Oryza sativa subsp. japonica (Rice): Os01g0357100, Ferredoxin--nitrite reductase, chloroplastic (Q42997)
- Pinus sylvestris (Scotch pine): NIR, Ferredoxin--nitrite reductase, chloroplastic (Q43090)
- Spinacia oleracea (Spinach): NIR, Ferredoxin--nitrite reductase, chloroplastic (P05314)
- Synechococcus elongatus (strain ATCC 33912 / PCC 7942 / FACHB-805) (Anacystis nidulans R2): nirA, Ferredoxin--nitrite reductase (P39661)
- Zea mays (Maize): NIR, Ferredoxin--nitrite reductase, chloroplastic (P17847)

Literature: PMID:11267765, PMID:4381617, PMID:5954064, PMID:2738043
